A compound

Properties
Formula: C6H3Br3O
Exact mass: 327.7734
Mol weight: 330.7994

Name of this compound: 2,4,6-Tribromophenol
KEGG compound C14454

Cross-references
CAS: 118-79-6
PubChem: 17395454
ChEBI: 47696
KNApSAcK: C00033540
PDB-CCD: TBP[PDBj]
NIKKAJI: J5.307D
